Pathway figure: Upstream regulator analysis of the differential proteome of the spleen from 11-week Npc1−/− mice
Paper: Differential Proteomics Reveals miR-155 as a Novel Indicator of Liver and Spleen Pathology in the Symptomatic Niemann-Pick Disease, Type C1 Mouse Model. Melissa R. Pergande, et al. Molecules. 2019 Mar;24(5):994. PMC6429457, F4
Possible Homo sapiens genes, matched automatically to the figure's text: CTSE, CTSD, GPNMB, GUSB, C1QC, TCL1A, SNX6, MMP9, MPEG1

Caption: Upstream regulator analysis of the differential proteome of the spleen from 11-week Npc1−/− mice. Predicted upstream regulator analysis from 11-week Npc1−/− mice suggest that Tcl1a is a common regulator of various deferential proteins of the spleen. Assignment was based on the Ingenuity Pathway Analysis Knowledge Base Library. GPNMB = Transmembrane glycoprotein NMB, GUSB = Beta-glucuronidase, ITGAM = Integrin alpha-M, MMP9 = Matrix metalloproteinase-9, MPEG1 = Macrophage-expressed gene 1 protein, Ngp = Nucleolar GTP-binding protein 1, SNX6 = Sorting nexin = 6, C1QC = Complement C1q subcomponent subunit C, CELA2A = Chymotrypsin-like elastase family member 2A, CTSD = Cathepsin D and CTSE = Cathepsin E.
